Automatic matches of the figure's words to Homo sapiens gene names (unchecked): PRC1, FOXO1, KLRG1, CDKN2A, NUMB, FBXW7, TF, BRD4, BATF, SIRT1

Caption: a | Repressive histone-modifying enzymes Polycomb complex protein BMI1 and histone-lysine N-methyltransferase EZH2, as part of Polycomb repressive complex 1 (PRC1) and PRC2, respectively, contribute to the functional phenotypes of memory-like killer cell lectin-like subfamily G member 1 (KLRG1)–CD8+ T cells and terminally differentiated KLRG1+CD8+ T cells via subset-specific activity. Differential targeting of Notch repressors Numb and Fbxw7 and cell cycle repressors, including Cdkn2a, results in activation or repression of Notch and retinoblastoma-associated protein 1 (RB1)–p53 pathways, ultimately affecting polyfunctionality and apoptosis. Similarly, differential repression of memory-associated loci affects the memory-associated transcriptional programme. In memory-like subsets, active transcription facilitated by forkhead box protein O1 (FOXO1) binding may inhibit EZH2-mediated repression. b | The left panel illustrates a bromodomain-containing protein 4 (BRD4)-dependent regulatory cascade that is critical for normal effector cell differentiation. The recognition of lysine acetylation marks (yellow pentagon) by the histone reader protein BRD4 increases expression of the transcription factor Batf (which encodes basic leucine zipper transcriptional factor ATF-like (BATF)). BATF, together with activator protein 1 (AP-1), transcriptionally represses the histone deacetylase gene Sirt1 (which encodes protein deacetylase sirtuin 1 (SIRT1)). Decreased activity of SIRT1 increases acetylation at the Tbx21 (which encodes T-bet) locus, resulting in increased expression of Tbx21 and T-bet target genes. The addition of the bromodomain inhibitor JQ1 upends this pathway (right panel), with the lack of Sirt1 repression contributing to decreased histone acetylation and the reduced expression of Tbx21 and T-bet targets. Ultimately, JQ1 inhibits effector differentiation, which results in increased stem cell memory T (TSCM) and central memory T (TCM) cells. Ac, acetylation; TF, transcription factor.
Paper: Epigenetic control of CD8+ T cell differentiation. Amanda N. Henning, et al. Nat Rev Immunol. 2018 May;18(5):340-356. PMC6327307, F3
Pathway figure: Epigenetic control of CD8+ T cell differentiation
